Organism: Cronobacter sakazakii (strain ATCC BAA-894) (Enterobacter sakazakii)

Sub-pathway: sulfite from sulfate
Step 1 of 3: Sulfate adenylyltransferase subunit 2, gene cysD (ESA_00539), UniProt A7MJ68, EC 2.7.7.4
  sulfate + ATP + H(+) = adenosine 5'-phosphosulfate + diphosphate [RHEA:18133]
  Evidence for the pathway: by sequence model
Step 1 of 3: Sulfate adenylyltransferase subunit 1, gene cysN (ESA_00540), UniProt A7MJ69, EC 2.7.7.4
  sulfate + ATP + H(+) = adenosine 5'-phosphosulfate + diphosphate [RHEA:18133]
  Function: With CysD forms the ATP sulfurylase (ATPS) that catalyzes the adenylation of sulfate producing adenosine 5'-phosphosulfate (APS) and diphosphate, the first enzymatic step in sulfur assimilation pathway. APS synthesis involves the formation of a high-energy phosphoric-sulfuric acid anhydride bond driven by GTP hydrolysis by CysN coupled to ATP hydrolysis by CysD.
  Evidence for the pathway: by sequence model
Step 2 of 3: Adenylyl-sulfate kinase, gene cysC (ESA_00541), UniProt A7MJ70, EC 2.7.1.25
  adenosine 5'-phosphosulfate + ATP = 3'-phosphoadenylyl sulfate + ADP + H(+) [RHEA:24152]
  Evidence for the pathway: by sequence model
Step 3 of 3: Phosphoadenosine 5'-phosphosulfate reductase, gene cysH (ESA_00536), UniProt A7MJ65, EC 1.8.4.8
  [thioredoxin]-disulfide + sulfite + adenosine 3',5'-bisphosphate + 2 H(+) = [thioredoxin]-dithiol + 3'-phosphoadenylyl sulfate [RHEA:11724]
  Location: Cytoplasm
  Evidence for the pathway: by sequence model

Sub-pathway: hydrogen sulfide from sulfite (NADPH route)
Step 1 of 1: Sulfite reductase [NADPH] hemoprotein beta-component, gene cysI (ESA_00535), UniProt A7MJ64, EC 1.8.1.2
  hydrogen sulfide + 3 NADP(+) + 3 H2O = sulfite + 3 NADPH + 4 H(+) [RHEA:13801]
  Cofactors: siroheme, [4Fe-4S] cluster
  Evidence for the pathway: by sequence model
Step 1 of 1: Sulfite reductase [NADPH] flavoprotein alpha-component, gene cysJ (ESA_00533), UniProt A7MJ63, EC 1.8.1.2
  hydrogen sulfide + 3 NADP(+) + 3 H2O = sulfite + 3 NADPH + 4 H(+) [RHEA:13801]
  Cofactors: FAD, FMN
  Function: Component of the sulfite reductase complex that catalyzes the 6-electron reduction of sulfite to sulfide. This is one of several activities required for the biosynthesis of L-cysteine from sulfate. The flavoprotein component catalyzes the electron flow from NADPH -> FAD -> FMN to the hemoprotein component.
  Evidence for the pathway: by sequence model

Pathway: hydrogen sulfide biosynthesis (sulfur metabolism) in Cronobacter sakazakii (strain ATCC BAA-894) (Enterobacter sakazakii).
